Left side:
- N(6)-hydroxyadenine [N6-hydroxyadenine]: CHEBI:78235; formula C5H5N5O, charge 0; SMILES ONc1ncnc2[nH]cnc12
- AH2 [hydrogen donor]: CHEBI:17499; formula H2R, charge 0; SMILES [H]*[H]
Right side:
- adenine: CHEBI:16708; formula C5H5N5, charge 0; SMILES Nc1ncnc2[nH]cnc12
- A [hydrogen acceptor]: CHEBI:13193; formula R, charge 0; SMILES *
- H2O [water]: CHEBI:15377; formula H2O, charge 0; SMILES O
Reaction SMILES (left to right): ONC1=C2N=CNC2=NC=N1.[H]*[H]>>NC1=C2N=CNC2=NC=N1.*.[H]O[H]
Status: approved, chemically balanced.

Enzymes curated in Swiss-Prot (2 proteins, 1 organisms):
- Escherichia coli (strain K12): yiiM, 6-hydroxylaminopurine reductase YiiM (P32157; physiological direction left-to-right; experimental; PMID:34921810); ycbX, 6-hydroxylaminopurine reductase YcbX (P75863; physiological direction left-to-right; experimental; PMID:35640667)

Literature: PMID:35640667, PMID:34921810

These participants make up RHEA:84551: N(6)-hydroxyadenine + AH2 = adenine + A + H2O
Cross-references: EcoCyc RXN0-7398; MetaCyc RXN0-7398
